CcpA regulon
Lactobacillus helveticus DPC 4571, RegPrecise 3

Biological process: Carbon catabolism
Effector: HPr, phosphocarrier protein; Fructose-1,6-bisphosphate
Regulator family: LacI
Regulator locus tag: lhv_0457
Regulog: CcpA - Lactobacillaceae
Regulator type: Transcription factor
Size: 29 genes in 17 operons
Method: comparative genomics reconstruction; positions are relative to the first gene's start codon

Regulated operons:
- ccpA. Site: ATGTAAACGTTTGCAC at -76 (score 4.3). Genes: ccpA (lhv_0457): Carbon catabolism global transcriptional regulator CcpA, LacI family.
- agl-nplT. Site: TTGAAAACGGTTTCCC at -34 (score 4.3). Genes: agl (lhv_2002): Oligo-1,6-glucosidase (EC 3.2.1.10); nplT (lhv_2001): Neopullulanase (EC 3.2.1.135).
- LBA0143. Site: GTAAAAGCGCTTACAT at -130 (score 4.7). Genes: LBA0143 (lhv_0152): Maltodextrin glucosidase (EC 3.2.1.20); Alpha-glucosidase, family 31 of glycosyl hydrolase.
- pmi. Site: AAGAAAAGGGTTTCAT at -58 (score 4.3). Genes: pmi (lhv_0789): Mannose-6-phosphate isomerase (EC 5.3.1.8).
- fruR-fruB-fruA. Site: GAGAAAGCGGATACAA at 12 (score 4.3). Genes: fruR (lhv_1846): Fructose utilization transcriptional regulator FruR, DeoR family; fruB (lhv_1845): 1-phosphofructokinase (EC 2.7.1.56); fruA (lhv_1844): Fructose-specific PTS system, IIABC component (EC 2.7.1.69).
- manL-manM-manN-manO. Site: ATAAAAGCGGATTCAT at -42 (score 4.5). Genes: manL (lhv_0480): Mannose-specific PTS system, IIAB component (EC 2.7.1.69); manM (lhv_0481): Mannose-specific PTS system, IIC component (EC 2.7.1.69); manN (lhv_0482): Mannose-specific PTS system, IID component (EC 2.7.1.69); manO (lhv_0483): Predicted regulator of the mannose operon, ManO.
- lhv_0924. Sites: TTGTAAGCGATTTCAA at -236 (score 5.2); TAGGAACCGCTTTCAT at -149 (score 4.7). Genes: lhv_0924: Predicted transcriptional regulator, GntR family.
- pfk-pyk. Site: ATGTAAGTGCTAACAT at -136 (score 4.2). Genes: pfk (lhv_1049): 6-phosphofructokinase (EC 2.7.1.11); pyk (lhv_1050): Pyruvate kinase (EC 2.7.1.40).
- pepQ. Site: GTGCAAACGTTTACAT at -86 (score 4.6). Genes: pepQ (lhv_0456): Xaa-Pro dipeptidase (EC 3.4.13.9).
- mapA-pgmB. Site: TGTAAACCGCTTTCAA at -76 (score 4.4). Genes: mapA (lhv_2000): Maltose phosphorylase (EC 2.4.1.8) / Trehalose phosphorylase (EC 2.4.1.64); pgmB (lhv_1999): Beta-phosphoglucomutase (EC 5.4.2.6).
- ptsH-ptsI. Site: ATGTAAGCTATTACAT at -109 (score 4.4). Genes: ptsH (lhv_0686): Phosphotransferase system, HPr-related protein; ptsI (lhv_0687): Phosphoenolpyruvate-protein kinase, PTS system component (EC 2.7.3.9).
- ackB. Site: ATGAAAGCGCTATATT at -178 (score 4.5). Genes: ackB (lhv_2003): Acetate kinase (EC 2.7.2.1).
- lacL-lacM. Site: ATAAAAGCTCTTTCAA at -46 (score 4.4). Genes: lacL (lhv_1549): Beta-galactosidase large subunit (EC 3.2.1.23); lacM (lhv_1550): Beta-galactosidase small subunit (EC 3.2.1.23).
- lacS. Site: GTGTAAGCGATTTCTA at -41 (score 4.6). Genes: lacS (lhv_1543): Lactose and galactose permease, GPH translocator family.
- pgi. Site: TAGGAAGCGGATTTAT at -14 (score 4). Genes: pgi (lhv_0795): Glucose-6-phosphate isomerase (EC 5.3.1.9).
- galK-galT-galM. Site: TTGAAAACGATTACAG at -37 (score 4.8). Genes: galK (lhv_1501): Galactokinase (EC 2.7.1.6); galT (lhv_1500): Galactose-1-phosphate uridylyltransferase (EC 2.7.7.10); galM (lhv_1499): Aldose 1-epimerase (EC 5.1.3.3).
- bglB. Site: CTGAAAGCACTTACAG at -34 (score 4). Genes: bglB (lhv_0941): Beta-glucosidase (EC 3.2.1.21); 6-phospho-beta-glucosidase (EC 3.2.1.86).
